Reaction: NADH + H(+) + 3,4-dichloro-6-methylcatechol = NAD(+) + (1R,2S)-3,4-dichloro-6-methylcyclohexa-3,5-diene-1,2-diol
Mass and charge balanced.

The same reaction in each source database:
- MetaCyc: (1R,2S)-3,4-dichloro-6-methylcyclohexa-3,5-diene-1,2-diol + NAD+ => 3,4-dichloro-6-methylcatechol + NADH + H+
- ModelSEED: NAD + 3,4-dichloro-6-methyl-cis-1,2-dihydro-1,2-dihydroxycyclohexa-3,5-diene = NADH + H+ + 3,4-dichloro-6-methylcatechol

Names: RXN-10095.c; chlorobenzene dihydrodiol dehydrogenase
EC numbers: 1.3.1.119 (chlorobenzene dihydrodiol dehydrogenase)
Source identifiers: MetaCyc RXN-10095, ModelSEED rxn20853
MetaNetX MNXR116318
